Equation: dimethyl sulfoxide + NAD(+) + H2O = dimethyl sulfone + NADH + H(+)
Left side:
- dimethyl sulfoxide: CHEBI:28262; formula C2H6OS, charge 0; SMILES CS(C)=O
- NAD(+) [NAD(1−)]: CHEBI:57540; formula C21H26N7O14P2, charge -1; SMILES NC(=O)c1ccc[n+]([C@@H]2O[C@H](COP(=O)([O-])OP(=O)([O-])OC[C@H]3O[C@@H](n4cnc5c(N)ncnc54)[C@H](O)[C@@H]3O)[C@@H](O)[C@H]2O)c1
- H2O [water]: CHEBI:15377; formula H2O, charge 0; SMILES O
Right side:
- dimethyl sulfone [sulfonyldimethane]: CHEBI:9349; formula C2H6O2S, charge 0; SMILES CS(C)(=O)=O
- NADH [NADH(2−)]: CHEBI:57945; formula C21H27N7O14P2, charge -2; SMILES NC(=O)C1=CN([C@@H]2O[C@H](COP(=O)([O-])OP(=O)([O-])OC[C@H]3O[C@@H](n4cnc5c(N)ncnc54)[C@H](O)[C@@H]3O)[C@@H](O)[C@H]2O)C=CC1
- H(+) [hydron]: CHEBI:15378; formula H, charge 1; SMILES [H+]
Reaction SMILES (left to right): CS(C)=O.NC(=O)C1=CC=C[N+]([C@@H]2O[C@H](COP(=O)([O-])OP(=O)([O-])OC[C@H]3O[C@@H](N4C=NC5=C4N=CN=C5N)[C@H](O)[C@@H]3O)[C@@H](O)[C@H]2O)=C1.[H]O[H]>>CS(C)(=O)=O.NC(=O)C1=CN([C@@H]2O[C@H](COP(=O)([O-])OP(=O)([O-])OC[C@H]3O[C@@H](N4C=NC5=C4N=CN=C5N)[C@H](O)[C@@H]3O)[C@@H](O)[C@H]2O)C=CC1.[H+]
Status: approved, chemically balanced.

Literature: PMID:10896224, PMID:11807567

Enzyme classification: EC 1.8.1.17, dimethylsulfone reductase
Cross-references: MetaCyc RXN-9762; KEGG R09498
Rhea entry RHEA:30219.
